EC 1.17.99.8: limonene dehydrogenase

Class: Oxidoreductases (EC 1.-.-.-) > Acting on CH or CH2 groups (EC 1.17.-.-) > With other acceptors (EC 1.17.99.-)
Reaction catalysed:
- (4S)-limonene + A + H2O = (4S)-perillyl alcohol + AH2
- (4R)-limonene + A + H2O = (4R)-perillyl alcohol + AH2
Rhea reactions: (4R)-limonene + A + H2O = (4R)-perillyl alcohol + AH2 (RHEA:62560); (4S)-limonene + A + H2O = (4S)-perillyl alcohol + AH2 (RHEA:62564)
Comments:
- Contains FAD.
- The enzyme, characterized from the bacterium Castellaniella defragrans 65Phen, hydroxylates the R- and S-enantiomers at a similar rate.
- The in vivo electron acceptor may be a heterodimeric electron transfer flavoprotein (ETF).
Cofactors recorded on its proteins: FAD (2)
Pathways recorded on its proteins:
- Terpene metabolism; monoterpene degradation (2)

Swiss-Prot proteins (2 in 1 organisms):
- Castellaniella defragrans (strain DSM 12143 / CCUG 39792 / 65Phen) (Alcaligenes defragrans): ctmA (W8X9R6), ctmB (W8X092)
